Reaction: H2O + 1,2-Dioxetane sialic acid <-> N-Acetylneuraminate + 1,2-Dioxetane (SABIO-RK)

Influenza A virus: exo-alpha-sialidase (EC 3.2.1.18), NA (P03468). Source: Influenza virus neuraminidase inhibitory activity of phlorotannins from the edible brown alga Ecklonia cava (PMID 21585204).
  1,2-Dioxetane sialic acid + H2O => N-Acetylneuraminate + 1,2-Dioxetane; inhibited by 7-Phloroeckol
  H2O + 1,2-Dioxetane sialic acid => N-Acetylneuraminate + 1,2-Dioxetane; inhibited by Phlorofucofuroeckol
  1,2-Dioxetane sialic acid + H2O => 1,2-Dioxetane + N-Acetylneuraminate; inhibited by Dieckol
Influenza A virus: exo-alpha-sialidase (EC 3.2.1.18), Q98054. Source: Influenza virus neuraminidase inhibitory activity of phlorotannins from the edible brown alga Ecklonia cava (PMID 21585204).
  H2O + 1,2-Dioxetane sialic acid => 1,2-Dioxetane + N-Acetylneuraminate; inhibited by 7-Phloroeckol
  1,2-Dioxetane sialic acid + H2O => 1,2-Dioxetane + N-Acetylneuraminate; inhibited by Phlorofucofuroeckol
  H2O + 1,2-Dioxetane sialic acid => 1,2-Dioxetane + N-Acetylneuraminate; inhibited by Dieckol
Influenza A virus: exo-alpha-sialidase (EC 3.2.1.18), NA (Q9J458). Source: Influenza virus neuraminidase inhibitory activity of phlorotannins from the edible brown alga Ecklonia cava (PMID 21585204).
  H2O + 1,2-Dioxetane sialic acid => N-Acetylneuraminate + 1,2-Dioxetane; inhibited by Eckol
  H2O + 1,2-Dioxetane sialic acid => N-Acetylneuraminate + 1,2-Dioxetane; inhibited by 7-Phloroeckol
  H2O + 1,2-Dioxetane sialic acid => 1,2-Dioxetane + N-Acetylneuraminate; inhibited by Phlorofucofuroeckol
  H2O + 1,2-Dioxetane sialic acid => 1,2-Dioxetane + N-Acetylneuraminate; inhibited by Dieckol